Pathway figure: The interaction between corneal stroma (canonical Wnt signaling) and epithelium (Bmp4 signaling) during mouse corneal development
Paper: Wnt/β-catenin signaling modulates corneal epithelium stratification via inhibition of Bmp4 during mouse development. Yujin Zhang, et al. Development. 2015 Oct 1;142(19):3383-3393. PMC4631757, F10
Possible Homo sapiens genes, matched automatically to the figure's text: SMAD5, SMAD1, BMP4, CTNNB1, TEF, LRP5, LRP6
Possible Mus musculus genes, matched automatically to the figure's text: Smad5, Smad1, Bmp4, Ctnnb1, Tef, Lrp5, Lrp6

Caption: Model of the interaction between corneal stroma (canonical Wnt signaling) and epithelium (Bmp4 signaling) during mouse corneal development. Before stratification (left), Wnt/β-catenin signaling is active, which suppresses Bmp4 expression. Before eyelid opening (right), the Wnt/β-catenin signaling pathway is downregulated leading to the relief of Bmp4 suppression. Bmp4 then triggers epithelial cell stratification via p63. Fz, Frizzled.
